Reaction: diphosphate + (1E,6E)-gamma-humulene + 3 H(+) = farnesyl diphosphate
Mass and charge balanced.

The same reaction in each source database:
- SABIO-RK: trans,trans-Farnesyl diphosphate = Diphosphate + gamma-Humulene

Names: gamma-humulene synthase
EC numbers: 4.2.3.56 (gamma-humulene synthase)
Source identifiers: SABIO-RK 15508
MetaNetX MNXR196151
